allantoin degradation IV (anaerobic)

Source: MetaCyc pathway diagram

Processes:
1. H2O + (S)-(+)-allantoin => allantoate + H+
   catalysed by: allantoinase; allantoinase [peroxisome]; AllB (needs or is activated by Co2+, Zn2+) (inhibited by Cu2+, L-dithiothreitol)
2. H2O + allantoate + 2 H+ => CO2 + (S)-ureidoglycine + ammonium
   catalysed by: allantoate amidohydrolase (needs or is activated by Mn2+) (inhibited by diethylpyrocarbonate, borate, urea); allantoate amidohydrolase; AllC; allantoate amidohydrolase (needs or is activated by phenylhydrazine, Mn2+) (inhibited by EDTA)
3. H2O + (S)-ureidoglycine => (S)-ureidoglycolate + ammonium
   catalysed by: At4g17050 [endoplasmic reticulum]; AllE
4. NAD(P)+ + (S)-ureidoglycolate => NAD(P)H + H+ + N-carbamoyl-2-oxoglycine
   catalysed by: ureidoglycolate dehydrogenase
5. (S)-ureidoglycolate + NAD+ => H+ + N-carbamoyl-2-oxoglycine + NADH
   catalysed by: AllD
6. N-carbamoyl-2-oxoglycine + phosphate => carbamoyl phosphate + oxamate
   catalysed by: oxamate carbamoyltransferase
7. ADP + carbamoyl phosphate + 2 H+ <=> CO2 + ATP + ammonium
   catalysed by: ArcC; carbamate kinase [chloroplast]; carbamate kinase

Identifier: PWY0-41
